MNXR201987: reaction in the MetaNetX namespace

Reaction: diphosphate + dehydroechinulin = dimethylallyl diphosphate + isoechinulin A
Mass and charge balanced.
Compounds:
- diphosphate (MNXM11; chebi:33019), HO7P2, charge -3, SMILES [H]OP(=O)([O-])OP(=O)([O-])[O-]
- dehydroechinulin (MNXM1378044; chebi:193011), C29H37N3O2, charge 0, SMILES C=CC(C)(C)C1=C(/C=C2/NC(=O)[C@H](C)NC2=O)C2=C(N1)C(CC=C(C)C)=CC(CC=C(C)C)=C2
- dimethylallyl diphosphate (MNXM132; chebi:57623), C5H9O7P2, charge -3, SMILES CC(C)=CCOP(=O)([O-])OP(=O)([O-])[O-]
- isoechinulin A (MNXM1378043; chebi:193010), C24H29N3O2, charge 0, SMILES C=CC(C)(C)C1=C(/C=C2/NC(=O)[C@H](C)NC2=O)C2=C(C=CC(CC=C(C)C)=C2)N1

The same reaction in each source database:
- Rhea 73799: isoechinulin A + dimethylallyl diphosphate = dehydroechinulin + diphosphate
